Kinetic measurements of one enzymatic reaction
Homo sapiens: pyridoxal kinase (EC 2.7.1.35), PDXK (O00764). Source: Metabolism of vitamin B-6 by human liver (PMID 6088736).
  forward direction; tissue liver; cofactor Zn2+; rate law Michaelis-Menten; pH 5.75, 37 °C; concentration(ATP) 0.0005 M, concentration(Pyridoxine) 1e-06 to 3e-05 M, Vmax 2.667e-09 ± 8.333e-10 mol s^-1 g^-1, concentration(Zn2+) 8e-05 M, specific enz. activity 1.867e-10 ± 6e-11 mol s^-1 g^-1, Km(Pyridoxine) 6e-06 M
  forward direction; tissue liver; cofactor Zn2+; rate law Michaelis-Menten; pH 5.75, 37 °C; Km(ATP) 5e-05 M, specific enz. activity 1.867e-10 ± 6e-11 mol s^-1 g^-1, concentration(Pyridoxine) 3e-05 M, Vmax 2.667e-09 ± 8.333e-10 mol s^-1 g^-1, concentration(ATP) 1e-05 to 0.0005 M, concentration(Zn2+) 8e-05 M

Reaction: ATP + Pyridoxine <-> ADP + Pyridoxine phosphate (SABIO-RK)